# Mutation-inactivated ERBB4 to NRG-ERBB4-PI3K signaling pathway
KEGG network element N01164, Homo sapiens
Type: Variant

## Definition
NRG // ERBB4*

## Steps
(1) NRG (NRG1, NRG2, NRG3, NRG4) has lost its interaction with ERBB4*.

## Variants
- 2066v1 (ERBB4*)  ERBB4 mutation

## Genes
- NRG1; neuregulin 1 (GeneID 3084)
- NRG2; neuregulin 2 (GeneID 9542)
- NRG3; neuregulin 3 (GeneID 10718)
- NRG4; neuregulin 4 (GeneID 145957)
- ERBB4; erb-b2 receptor tyrosine kinase 4 (GeneID 2066)

## Network maps
- Amyotrophic lateral sclerosis (nt06464)

## Pathways
- Amyotrophic lateral sclerosis (hsa05014)

## Diseases
- Amyotrophic lateral sclerosis (ALS) (H00058)

## References
- Takahashi Y et al. ERBB4 mutations that disrupt the neuregulin-ErbB4 pathway cause amyotrophic lateral sclerosis type 19. Am J Hum Genet 93:900-5 (2013) doi:10.1016/j.ajhg.2013.09.008
- Takahashi Y et al. Altered immunoreactivity of ErbB4, a causative gene product for ALS19, in the spinal cord of patients with sporadic ALS. Neuropathology 39:268-278 (2019) doi:10.1111/neup.12558
- Modol-Caballero G et al. Neuregulin 1 Reduces Motoneuron Cell Death and Promotes Neurite Growth in an in Vitro Model of Motoneuron Degeneration. Front Cell Neurosci 11:431 (2017) doi:10.3389/fncel.2017.00431
- Mathis S et al. Genetics of amyotrophic lateral sclerosis: A review. J Neurol Sci 399:217-226 (2019) doi:10.1016/j.jns.2019.02.030
